# GMP biosynthesis
Organism: Homo sapiens
Source: UniProt keyword, keyword

Members (3):
1. GMPS, IMPDH1, IMPDH2